Reaction: (hydroxyamino)benzene hydroxymutase
KEGG reaction R05383

Equation:
2-Aminophenol <=> Hydroxylaminobenzene

Compounds:
  2-Aminophenol (C01987, C6H7NO)
  Hydroxylaminobenzene (C02720, C6H7NO)

Substrate-product pairs:
  2-Aminophenol / Hydroxylaminobenzene (RC01754)

Pathways:
  Aminobenzoate degradation (map00627)
  Microbial metabolism in diverse environments (map01120)

Enzymes:
  (hydroxyamino)benzene mutase (EC 5.4.4.1)

Orthologs:
  (hydroxyamino)benzene mutase (hab, K01865)

Cross-references:
  RHEA: 19248
